ERO1B: pathway-derived functional interactions
Reactome functional interaction network. Organism: Homo sapiens.

ERO1B acts on [catalysis] P4HB.